Curated chemical-gene interactions, Comparative Toxicogenomics Database
Organism: Homo sapiens

The compound results in decreased expression of protein:
- BCL2L1, PTGS2 (PMID 19061872)

The compound results in increased activity of protein:
- CASP3, CASP9 (PMID 19061872)

The compound affects the localization of protein:
- CYCS (PMID 19061872)

The compound results in increased expression of protein:
- TP53 (PMID 19061872)

Interactions in context:
- the compound inhibits the reaction [TNF protein affects the localization of RELA protein] (PMID 19061872)

Compound: 7,8-diacetoxy-4-methylthiocoumarin (MeSH C540361)
